Curated chemical-gene interactions, Comparative Toxicogenomics Database
Organism: Opsanus tau

Effects on cell and tissue processes:
- 1-Methyl-3-isobutylxanthine inhibits the reaction [[the compound co-treated with Tetradecanoylphorbol Acetate] results in increased reactive oxygen species biosynthetic process], in Macrophages (PMID 1723051)
- 1-Methyl-3-isobutylxanthine inhibits the reaction [the compound results in increased reactive oxygen species biosynthetic process], in Macrophages (PMID 1723051)
- the compound results in increased reactive oxygen species biosynthetic process, in Macrophages (PMID 1723051)
- Masoprocol inhibits the reaction [[the compound co-treated with Tetradecanoylphorbol Acetate] results in increased reactive oxygen species biosynthetic process], in Macrophages (PMID 1723051)
- Masoprocol inhibits the reaction [the compound results in increased reactive oxygen species biosynthetic process], in Macrophages (PMID 1723051)
- [Tetradecanoylphorbol Acetate co-treated with the compound] results in increased reactive oxygen species biosynthetic process, in Macrophages (PMID 1723051)
- Trifluoperazine inhibits the reaction [[the compound co-treated with Tetradecanoylphorbol Acetate] results in increased reactive oxygen species biosynthetic process], in Macrophages (PMID 1723051)
- Trifluoperazine inhibits the reaction [the compound results in increased reactive oxygen species biosynthetic process], in Macrophages (PMID 1723051)
- Verapamil inhibits the reaction [[the compound co-treated with Tetradecanoylphorbol Acetate] results in increased reactive oxygen species biosynthetic process], in Macrophages (PMID 1723051)
- Verapamil inhibits the reaction [the compound results in increased reactive oxygen species biosynthetic process], in Macrophages (PMID 1723051)

Compound: Calcimycin (MeSH D000001)
